Organism: Yersinia enterocolitica serotype O:8 / biotype 1B (strain NCTC 13174 / 8081)

Member: Glycogen debranching enzyme, gene glgX (YE4012), UniProt A1JSI8, EC 3.2.1.196
  Hydrolysis of (1->6)-alpha-D-glucosidic linkages to branches with degrees of polymerization of three or four glucose residues in limit dextrin.
  Function: Removes maltotriose and maltotetraose chains that are attached by 1,6-alpha-linkage to the limit dextrin main chain, generating a debranched limit dextrin.
  Evidence for the pathway: by sequence model

Pathway: glycogen degradation (glycan degradation) in Yersinia enterocolitica serotype O:8 / biotype 1B (strain NCTC 13174 / 8081).
